Organism: Streptococcus uberis 0140J
Source: RegPrecise 3
Regulator type: RNA regulatory element
Size: 2 genes in 1 operons
Method: comparative genomics reconstruction; positions are relative to the first gene's start codon

Regulated operons:
Operon ribU-SP_0489
  Element: AGTGTCTTCAGGGCA... at -201 (score 121.2)
  ribU (SUB0410): Substrate-specific component RibU of riboflavin ECF transporter
  SP_0489 (SUB0411): Membrane-associated phospholipid phosphatase

Regulon: FMN regulon
Biological process: Riboflavin biosynthesis
Effector: Flavin mononucleotide
Regulator family: RF00050
Regulog: FMN - Streptococcaceae
